tyrosinase
KEGG ortholog K00505
Symbol: TYR
EC: 1.14.18.1

## Reactions catalysed
L-Tyrosine + Oxygen <=> 3,4-Dihydroxy-L-phenylalanine + H2O (R00731)
3,4-Dihydroxy-L-phenylalanine + L-Tyrosine + Oxygen <=> Dopaquinone + 3,4-Dihydroxy-L-phenylalanine + H2O (R02078)
2 Hydroquinone + Oxygen <=> 2 p-Benzoquinone + 2 H2O (R02363)
Tyramine + Oxygen + NADH + H+ <=> Dopamine + NAD+ + H2O (R02383)
(S)-N-Methylcoclaurine + Oxygen + Reduced acceptor <=> 3'-Hydroxy-N-methyl-(S)-coclaurine + H2O + Acceptor (R04693)
2 5,6-Dihydroxyindole + Oxygen <=> 2 Indole-5,6-quinone + 2 H2O (R04884)

## Pathways
Tyrosine metabolism (map00350)
Isoquinoline alkaloid biosynthesis (map00950)
Metabolic pathways (map01100)
Biosynthesis of secondary metabolites (map01110)
Melanogenesis (map04916)

## Modules
Catecholamine biosynthesis, tyrosine => dopamine => noradrenaline => adrenaline (M00042)

## Diseases
Oculocutaneous albinism (H00168)

## Functional classification
Enzymes > 1. Oxidoreductases > 1.14  Acting on paired donors, with incorporation or reduction of molecular oxygen > 1.14.18  With another compound as one donor, and incorporation of one atom of oxygen into the other donor > 1.14.18.1  tyrosinase

## Genes in model organisms
Homo sapiens (human): TYR
Mus musculus (house mouse): Tyr
Drosophila melanogaster (fruit fly): PPO1, PPO3, PPO2
Caenorhabditis elegans (nematode): tyr-4
Rattus norvegicus (rat): Tyr
Danio rerio (zebrafish): tyr

## Cross-references
GO: 0004503

## References
Giebel LB et al. Organization and nucleotide sequences of the human tyrosinase gene and a truncated tyrosinase-related segment. Genomics 9:435-45 (1991) PMID:1903356
Asada N et al. Prophenol oxidase A3 in Drosophila melanogaster: activation and the PCR-based cDNA sequence. Biochem Genet 41:151-63 (2003) doi:10.1023/a:1023325610300
